Organism: Escherichia coli K-12 MG1655
EC: 3.4.21.89
General function: signal peptide processing

## Gene Ontology
Function: endopeptidase activity; integral component of membrane; integral component of plasma membrane; peptidase activity; plasma membrane; protein processing; proteolysis; serine-type endopeptidase activity; signal peptide processing; toxic substance binding

Protein: Signal peptidase I (lepB, b2568, UniProt P00803)